UBE4B (ubiquitination factor E4B)
Signalling relations curated in SPIKE. Organism: Homo sapiens.

- Downstream: UBE4B inhibits (-) TP73 by physical interaction [Hosoda 2005, PMID 16170377]
- Interacts with: DLG1 [PMID 9192623]; DNAJC7 [PMID 15189447]; VCP [PMID 16525503]